MYL5: innate immunity interactions
Curated in InnateDB. Organism: Homo sapiens.

APP physically associates with MYL5 (physical association). protein array, PMID 21832049